Class: enzyme

Ligands:
myriocin (inhibitor, inhibition, selective; pKi 9.6; mouse; PMID 7794249)

Target: serine palmitoyltransferase long chain base subunit 1
Family: Serine palmitoyltransferase
Genes: human SPTLC1; mouse Sptlc1; rat Sptlc1